Organism: Homo sapiens

Regulation collected from pathway and interaction resources:
Binding partners, no direction known: PPP1CA [HINT, IntAct, Lit-BM-17; PMID 19389623, 28330616, 33961781, 15231748, 26186194]

Intercellular roles and location: intracellular

Target: PPP1R37
Identifier: O75864
Protein name: Protein phosphatase 1 regulatory subunit 37